Pathway figure: Representation of NAD+biosynthesis pathways
Paper: Role of NAD+ in regulating cellular and metabolic signaling pathways. Sara Amjad, et al. Mol Metab. 2021 Jul;49:101195. PMC7973386, F1
Possible Homo sapiens genes, matched automatically to the figure's text: SIRT7, SIRT1, SIRT6, NAMPT, NAPRT, NMNAT3, SIRT3, SIRT4, SIRT5

Caption: Representation of NAD+biosynthesis pathways. Biosynthesis pathways and cellular metabolism of NAD+. NAD precursors such as NR, NA, NAM, and Trp provided by diet can be converted into NAD via three pathways. In the Preiss-Handler pathway, NA is converted into NAMN by NAPRT, NAMN is converted into NAAD by NAD by NMNATs, and NAAD is converted into NAD by NADSYN. In the de novo synthesis pathway, Trp is converted into QA in a series of steps, which is then converted into NAD by forming NAMN and NAAD. In contrast, in the salvage pathway, NR and NAM provided by diet are converted into NAD by forming NMN by enzymes NAMPT and NRK []. The equilibrium in each subcellular compartment such as the nucleus and mitochondria is determined by NAD/NADH redox ratios. ETC is a significant contributor to the conversion of NADH into NAD. Additionally, NAD-consuming enzymes such as PARPs and sirtuins catalyze NAM production in subcellular compartments, which can be used for NAD synthesis via the salvage pathway.
